Dec_Gsbnomarker (GINsim logical model, repository ozlembahar/devo-logic)


Species
- Hh: levels 0-1; fixed
- Patched: symbol Ptc; levels 0-1. ﻿Hidalgo, A. and Ingham, P. (1990). Cell patterning in the Drosophila segment: spatial regulation of the segment polarity gene patched. Development 110, 291-301   In the embryo, the distribution of Hh is regulated by the receptor Patched (Ptc).  In the absence of Hh binding, Ptc suppresses the function of Smoothened (Smo) (Taipale et al., 2002).  ﻿Although Ptc represses gsb expression in row 4 cells, this regulatory interaction is absent in row 5 cells and both genes are expressed.  ﻿Although Ptc represses gsbexpression in row 4 cells, this regulatory interaction is absent in row 5 cells and b
- Smo: levels 0-1
- Pka: levels 0-1
- Ci: symbol Ci_act; levels 0-1. Cubitus interruptus (Ci) is the downstream transcription factor of Hh signalling (Hosono et al., 2003).  Ci exists in an activatory and an inhbitory forms.  Th node Ci here represents the activatory form. Hh signalling prmotes promotes the development of VM and FB via Ci (Azpiazu et al., 1996 ; Reichmann et al.,1998).
- Ci: symbol Ci_rep; levels 0-1. Cubitus interruptus (Ci) is the downstream transcription factor of Hh signalling (Hosono et al., 2003).  Ci exists in an activatory and an inhbitory forms.  Th node Ci here represents the activatory form. Hh signalling prmotes promotes the development of VM and FB via Ci (Azpiazu et al., 1996 ; Reichmann et al.,1998).
- Wg: levels 0-1; fixed
- Fz: levels 0-1
- Arm: levels 0-1
- Pan: levels 0-1
- Epidermal growth factor receptor: symbol Egfr; levels 0-1; fixed. DER (Drosophila Epidermal growth factor Receptor homolog), has been shown to fulfill multiple roles during  development. In the embryo, it plays a role in the establishment of ventral ectodermal fates and differentiation of the midline glial cells (Raz and Shilo, 1991, 1992), Malpighian tubule development (Baumann and Skaer, 1993), germ-band retraction, and head development (Schejter and Shilo, 1989; Clifford and Schiipbach 1990).  During imaginal disc development, DER was shown to be essential for the proliferation of disc cells (Clifford and  Schfpbach, 1990), vein and bristle formation in t
- Rolled or MAPK, dpERK: symbol Rl; levels 0-1. Rolled (RL) is essential to the proper functioning of the RAS signalling pathway. After phosphorylation by  DSOR1 and translocation in the nucleus, RL phosphorylates PNT, enabling it to activate pathway target genes.   Cells with a loss of function in rolled, as expected, produce the same cell-death phenotype as seen in an EGF loss of function [43]
- Pointed: symbol Pnt; levels 0-1
- pGro: levels 0-1
- Gro: levels 0-1
- wg: levels 0-1. ﻿Li, X,, and Nol], M. (2993). Role of the goosebezry gene in Drosw~hila ernbryos: Maintenance of wiug/es's expression by a wingles.~-gooseb¢r±y autoregulatory loop. EMBO [ 12, 4499-- 4509.
- en: levels 0-1
- hh: levels 0-1. Hh plays role in delimination of row 6 NBs.()
- vnd: levels 0-1. ﻿﻿vnd begins to exert its influence on Nb specification as early as the proneural cluster ﻿stage as, in addition to activation of AS-C (Skeath et al. 1994), it also controls activation of two other genes, hkb and svp, in the proneural clusters.   We find that in vnd embryos, intermediate column markers are ectopically expressed in the ventral column. Ind is detected in both ventral and intermediate column neuroectoderm (Fig. 3B; Table 1) and neuroblasts (Fig. 3E; Table 1), although because some ventral neuroblasts do not form in vnd embryos, the intermediate column neu- roblasts often shift to
- ind: levels 0-1
- Dr: levels 0-1. ﻿where the msh domain is patterned due to repression of dpp  Transient: The initial msh expression in the dorsal neuroectoderm was transient and largely disappeared by late stage 9  ﻿Strong repression of ind in dorsal neuro- ectodermal cells near the epidermal source of Dpp relieves Ind-dependent repression ofmsh in adorsal-most stripe ofneuroectodermal cells. Con- sistent with these genetic findings, biochemical studies have identified SEs mediating BMP re- pression in cis-regulatory modules (CRMs) of the msh versus ind genes. Mad/Med/Shn complexes bind with higher affinity to an SE site in t
- svp: levels 0-1. ﻿vnd controls activation of two other genes, hkb and svp, in the proneural clusters doi:10.1101/gad.12.22.3613Genes & Dev. 1998. 12: 3613-3624Cold Spring Harbor Laboratory Press ﻿normal svp expression is lack- ing in the mutant in the ventral proneural cluster c5-2 (A,B), also lacking is a svp- expressing Nb 5-2 (C,D); at stage 10, all the svp-expressing ventral Nbs 4-1, 5-2, and 7-1 are missing (E,F).
- ac: levels 0-1. ﻿﻿﻿﻿Arm and dTcf regulate the transcriptional activation of numerous target genes [3,8,9] (https://doi.org/10.1371/journal.pone.0003893)  Achaete (Ac) is repressed in the neurecto- derm and neuroblasts by Ind. We find that the ac protein is first expressed in a segmentally repeating pattern of clusters of 5-7 ectodermal cells arranged in columns along the ventral neuroectoderm. Even though 5-7 cells initially express ac protein only one, the NB, retains ac protein expression, while the other cells rapidly lose ac protein expression.    Genetic interaction and molecular experiments indicate tha
- hkb: levels 0-1. vnd controls activation of two other genes, hkb and svp, in the proneural clusters  ﻿Hh | Wg : Row 5 expression of hkb (just anterior to the Hh domain) is virtually unaffected by loss of hh.  This domain of expression is also normal in wg embryos, despite high levels of Wg in row 5.  hkb expression in row 5 is missing in embryos doubly mutant for wg and hh.  Wg and Hh are both able to activate hkb in this region, most likely via different pathways    The hkb gene is expressed in eight NBs from rows 1, 2, 4, 5, and 7, and earlier in the corresponding neuroectodermal cells (McDonald and Doe 1997
- NB7_1: levels 0-1. ﻿Targeted ectopic expression of Vnd promotes ventral-like fates in intermediate and dorsal Nbs and in their progeny
- NB7_4: levels 0-1. Beginning at stage 10, msh expression was re-initiated in many dorsal S3-S5 NBs and their putative neuroectodermal proneural clusters
- NB5_6: levels 0-1
- NB5_3: levels 0-1. ﻿Loss of ind function results in loss of intermediate-column neuroblasts and intermediate-column-derived neurons
- NB5_2: levels 0-1

Logical rules
- Patched: level 1 if not Hh; otherwise 0
   inputs: Hh (inhibits)
   PMID 12192414
- Smo: level 1 if not Ptc; otherwise 0
   inputs: Patched (inhibits)
- Pka: level 1 if not Smo; otherwise 0
   inputs: Smo (inhibits)
- Ci (Ci_act): level 1 if Smo and not en; otherwise 0
   inputs: Smo (activates), en (inhibits)
   PMID 8985186, PMID 9435291
- Ci (Ci_rep): level 1 if Pka and not en; otherwise 0
   inputs: Pka (activates), en (inhibits)
   PMID 8985186, PMID 9435291
- Fz: level 1 if Wg; otherwise 0
   inputs: Wg (activates)
- Arm: level 1 if Fz; otherwise 0
   inputs: Fz (activates)
- Pan: level 1 if Arm; otherwise 0
   inputs: Arm (activates)
- Rolled or MAPK, dpERK: level 1 if Egfr; otherwise 0
   inputs: Epidermal growth factor receptor (activates)
   PMID 16600911
- Pointed: level 1 if Rl; otherwise 0
   inputs: Rolled or MAPK, dpERK (activates)
- pGro: level 1 if Rl or pGro; otherwise 0
   inputs: Rolled or MAPK, dpERK (activates), pGro (activates)
- Gro: level 1 if not pGro; otherwise 0
   inputs: pGro (inhibits)
- wg: level 1 if (Ci_act or gsb) and not Ci_rep; otherwise 0
   inputs: Ci (Ci_rep) (inhibits), Ci (Ci_act) (activates)
- en: level 1 if Pan; otherwise 0
   inputs: Pan (activates)
- hh: level 1 if en and not Ci_rep; otherwise 0
   inputs: Ci (Ci_rep) (inhibits), en (activates)
- vnd: level 1 if Pnt and not ind; otherwise 0
   inputs: ind (inhibits), Pointed (activates)
- ind: level 1 if not vnd and not Gro; otherwise 0
   inputs: vnd (inhibits), Gro (inhibits)
- Dr: level 1 if not vnd and not ind; otherwise 0
   inputs: ind (inhibits), vnd (inhibits)
- svp: level 1 if vnd or gsb; otherwise 0
   inputs: vnd (activates)
- ac: level 1 if not ind and (vnd or Pan); otherwise 0
   inputs: ind (inhibits), vnd (activates), Pan (activates)
- hkb: level 1 if (wg or hh or vnd) and not en; otherwise 0
   inputs: hh (activates), en (inhibits), vnd (activates), wg (activates)
- NB7_1: level 1 if en and ac and vnd; otherwise 0
   inputs: ac (activates), en (activates), vnd (activates)
- NB7_4: level 1 if en and ac and Dr; otherwise 0
   inputs: Dr (activates), ac (activates), en (activates)
- NB5_6: level 1 if wg and Dr; otherwise 0
   inputs: Dr (activates), wg (activates)
- NB5_3: level 1 if wg and ind; otherwise 0
   inputs: ind (activates), wg (activates)
- NB5_2: level 1 if wg and svp and vnd; otherwise 0
   inputs: vnd (activates), wg (activates), svp (activates)